Possible Mus musculus genes, matched automatically to the figure's text: Minute, pr, ci

Caption: Synthetic pathway to prepare sulfurated heterocycles (40, 41).
Paper: A Focused Review of Synthetic Applications of Lawesson’s Reagent in Organic Synthesis. Hena Khatoon, et al. Molecules. 2021 Nov;26(22):6937. PMC8618327, SF14
Pathway figure: Focused Review of Synthetic Applications of Lawesson’s Reagent in Organic Synthesis
